Caption: Simplified model for the involvement of cell cycle proteins in the regulation of survival and differentiation by neuronal chemokine receptors: SDF-1α may affect expression of survival genes by regulating Rb and E2F-1 function. Also, SDF-1α could affect the interaction of Rb and/or E2F-1 with additional proteins involved in the regulation of cell survival (i.e., mdm2, Akt and MAP kinases). Thus, alterations of the CDK/Rb/E2F pathway—induced by activation of chemokine receptors under pathological conditions—may be implicated in HIV-induced neuropathogenesis.
Paper: Regulation of cell cycle proteins by chemokine receptors: A novel pathway in human immunodeficiency virus neuropathogenesis?. Renato Brandimarti, et al. J Neurovirol. ;10(Suppl 1):108-112. PMC2669958, Figure 1
Pathway figure: Simplified model for the involvement of cell cycle proteins in the regulation of survival and differentiation by neuronal chemokine receptors: SDF-1A may affect expression of survival genes by regulating Rb and E2F-1 function
